CIPC (Homo sapiens): relations recorded in Comparative Toxicogenomics Database

CIPC is affected by Arsenic [PMID 25304211]; N(alpha)-methyl-L-tryptophan [PMID 31054353]; Resveratrol [PMID 23557933]; benzo[a]pyrene [PMID 26238291]; carbamazepine [PMID 25979313]; cisplatin [PMID 27392435]; copper(II) sulfate [PMID 19549813]; cyclosporin A [PMID 25562108]; doxorubicin [PMID 29803840]; hydrogen peroxide [PMID 18951874]; quercetin [PMID 21632981]; urethane [PMID 28818685]; valproic acid [PMID 25979313].